Reactive oxygen species (ROS) produce oxidative stress which in return converts the normal epithelium to early adenoma which leads to the next stage that is intermediate adenoma by the activation of EGFR signaling
Implications of Isoprostanes and Matrix Metalloproteinase-7 Having Potential Role in the Development of Colorectal Cancer in Males. Mahmood Rasool, et al. Front Oncol. 2018;8:205. PMC5999746, F3

Reactive oxygen species (ROS) produce oxidative stress which in return converts the normal epithelium to early adenoma which leads to the next stage that is intermediate adenoma by the activation of EGFR signaling. Tumor growth factor-β inactivation further leads to the late adenoma. Due to loss of p53 function late adenoma is converted into colorectal carcinoma. P53 is a gene that inhibits the mutagenesis. Due to their lost function, the chance of colorectal cancer (CRC) is increased. EGFR signaling activation stimulates the Grb2/SOS protein which further activates the Ras, Raf, and MEK pathways. It further stimulates the two pathways. In first pathway, MEK activates the c-Myc gene which upregulates matrix metalloproteinase-7 (MMP-7), causing metastasis. In second pathway, Ras–Raf–MEK pathway activates MAPK/P3 which in turn upregulates FOS protein, also causes MMP-7-dependent metastasis. AGE-RAGE complex activates NF-κB which in turn also activates FOS protein-mediated MMP-7 upregulation. Decreased antioxidants and increased TNF-α result in enhanced ROS production which not only activates MAPK/P3 but also increases in prostaglandin E-2 (PGE-2) by stimulating cyclo-oxygenase-2 (COX2). ROS attack PGE-2 in cell membrane to produce isoprostanes, which again increase FOS resulting in MMP-7 production leading to metastasis of CRC.

Text mining of the figure suggests these Homo sapiens genes: MT-CO2, GRB2, EGFR, CAT, FOS
